MNXR202179: reaction in the MetaNetX namespace

Reaction: S-adenosyl-L-homocysteine (MNXM1102167) + 3-(4-hydroxyphenyl)propionic acid methyl ether (MNXM1129577) = S-adenosyl-L-methionine (MNXM1363767) + phloretate (MNXM4778)
Mass and charge balanced.

The same reaction in each source database:
- Rhea 74883: phloretate + S-adenosyl-L-methionine = 3-(4-hydroxyphenyl)propionic acid methyl ether + S-adenosyl-L-homocysteine
